Plant Flavonoids in Mediterranean Species: A Focus on Flavonols as Protective Metabolites under Climate Stress
Plant Flavonoids in Mediterranean Species: A Focus on Flavonols as Protective Metabolites under Climate Stress. Justine Laoué, et al. Plants (Basel). 2022 Jan;11(2):172. PMC8781291, F2

Biosynthesis and subcellular localization of flavonols in leave tissues. Flavonols are synthesized in the cytoplasm, on the cytosolic face of the endoplasmic reticulum (ER) (right picture). The different enzymes involved in their biosynthesis (left box) are shown in blue and flavonols are indicated and framed by different colors. The pathway shown represents the general pathway found in model plants such as Arabidopsis thaliana. The first step begins with the synthesis of phenylalanine in the chloroplasts which is then transported to the cytosol via the phenylalanine plasticial cationic amino acid transporter (PhpCAT), identified in petunia. Abbreviations are as follows: C4H, cinnamate 4-hydroxylase; CHI, chalcone isomerase; CHS, naringenin-chalcone synthase; DFR, bifunctional dihydroflavonol 4-reductase/flavanone 4-reductase; F3H, flavanone 3-hydroxylase; F3′H, flavonoid 3′-hydroxylase; F3′5′H, flavonoid 3′5′-hydroxylase; FLS, flavonol synthase; LDOX, leucoanthocyanidin dioxygenase; PAL, phenylalanine ammonia-lyase; Phe, phenylalanine; UGT, UDP-dependent glucosyl transferase. Once synthetized, flavonols can be subjected to various modifications (glycosylation, methylation, etc.) and be stocked into vacuoles. They are transported into different compartments and through cells by MATE (multidrug and toxic compound extrusion) and ABC (ATP binding cassette) transporters families. In nucleus, vacuole, and chloroplast, flavonols will inhibit ROS accumulation.

Candidate Homo sapiens genes, from OCR of the figure and alias matching: PAM, LRIT1, SHCBP1, LYST, AFF1, ABCB6, SLC35A2, UGT1A, UGT1A1, UGT1A2P, UGT1A3, UGT1A4, UGT1A5, UGT1A6, UGT1A7, UGT1A8, UGT1A9, UGT1A10, UGT1A11P, UGT1A12P, UGT1A13P, UGT2A1, UGT2A2, UGT2A3, UGT2B4, UGT2B7, UGT2B10, UGT2B11, UGT2B15, UGT2B17, UGT2B24P, UGT2B25P, UGT2B26P, UGT2B27P, UGT2B28, UGT2B29P, UGT3A1, UGT3A2, UGT8
